Prom1 (MGI:MGI:1100886)
Organism: Mus musculus
Type: Gene Ontology causal activity model

Other statements:
- Prom1 (located in apical plasma membrane (part of neurecto-epithelial cell)) [PMID 16892058]
- Prom1 (located in brush border) [PMID 9356465]
- Prom1 (located in cell projection (part of photoreceptor layer outer segment)) [PMID 10587575]
- Prom1 (located in cell projection) [PMID 15316084]
- Prom1 (located in cell surface) [PMID 15316084]
- Prom1 (located in extracellular region (part of lateral ventricle)) [PMID 15976444]
- Prom1 (located in microvillus (part of telencephalon ventricular layer; part of neurectodermal cell)) [PMID 15976444]
- Prom1 (located in microvillus) [PMID 9356465]
- Prom1 (located in plasma membrane) [PMID 11237753]
- Prom1 (located in plasma membrane) [PMID 9356465]
- Prom1 (located in stereocilium (part of corpus epididymis)) [PMID 15316084]